Organism: Staphylococcus carnosus (strain TM300)

Member: Phosphatidylglycerol--prolipoprotein diacylglyceryl transferase, gene lgt (Sca_0410), UniProt B9DJL7, EC 2.5.1.145
  L-cysteinyl-[prolipoprotein] + a 1,2-diacyl-sn-glycero-3-phospho-(1'-sn-glycerol) = an S-1,2-diacyl-sn-glyceryl-L-cysteinyl-[prolipoprotein] + sn-glycerol 1-phosphate + H(+) [RHEA:56712]
  Location: Cell membrane; Multi-pass membrane protein
  Function: Catalyzes the transfer of the diacylglyceryl group from phosphatidylglycerol to the sulfhydryl group of the N-terminal cysteine of a prolipoprotein, the first step in the formation of mature lipoproteins.
  Evidence for the pathway: by sequence model

Pathway: lipoprotein biosynthesis (diacylglyceryl transfer) (protein modification) in Staphylococcus carnosus (strain TM300).
